Phosphopantothenate--cysteine ligase (PPCS, UniProt Q9HAB8)

Organism: Homo sapiens
EC: 6.3.2.5
Copies in the complex: 2

Reactions catalysed
Cytidine triphosphate + D-4'-Phosphopantothenate + L-Cysteine => Cytidine monophosphate + Pyrophosphate + 4'-Phosphopantothenoylcysteine

Function
Catalyzes the first step in the biosynthesis of coenzyme A from vitamin B5, where cysteine is conjugated to 4'-phosphopantothenate to form 4-phosphopantothenoylcysteine.